RHEA:26035: biflaviolin synthase

Enzyme classification: EC 1.14.19.69, biflaviolin synthase
Equation: 2 flaviolin + 2 reduced [2Fe-2S]-[ferredoxin] + O2 + H(+) = 3,8'-biflaviolin + 2 oxidized [2Fe-2S]-[ferredoxin] + 2 H2O
Left side:
- 2 x flaviolin [flaviolin-2-olate]: CHEBI:58696; formula C10H5O5, charge -1; SMILES O=C1C([O-])=CC(=O)c2c(O)cc(O)cc21
- 2 x reduced [2Fe-2S]-[ferredoxin]: GENERIC:10001; reactive part [2Fe-2S](1+) (CHEBI:33738)
- O2 [dioxygen]: CHEBI:15379; formula O2, charge 0; SMILES O=O
- H(+) [hydron]: CHEBI:15378; formula H, charge 1; SMILES [H+]
Right side:
- 3,8'-biflaviolin [3,8'-biflaviolin 2,7,2'-triolate]: CHEBI:77840; formula C20H7O10, charge -3; SMILES O=C1C([O-])=C(c2c([O-])cc(O)c3c2C(=O)C([O-])=CC3=O)C(=O)c2c(O)cc(O)cc21
- 2 x oxidized [2Fe-2S]-[ferredoxin]: GENERIC:10000; reactive part [2Fe-2S](2+) (CHEBI:33737)
- 2 x H2O [water]: CHEBI:15377; formula H2O, charge 0; SMILES O
Reaction SMILES (left to right): O=C1C=C([O-])C(=O)C2=C1C(O)=CC(O)=C2.O=C1C=C([O-])C(=O)C2=C1C(O)=CC(O)=C2.S1[Fe]S[Fe+]1.S1[Fe]S[Fe+]1.O=O.[H+]>>O=C1C=C([O-])C(=O)C2=C(C3=C([O-])C(=O)C4=C(C3=O)C(O)=CC(O)=C4)C([O-])=CC(O)=C12.S1[Fe+]S[Fe+]1.S1[Fe+]S[Fe+]1.[H]O[H].[H]O[H]
Status: approved, chemically balanced.
Cross-references: MetaCyc RXN-9933; KEGG R08913

Enzymes curated in Swiss-Prot (2 proteins, 1 organisms):
- Streptomyces coelicolor (strain ATCC BAA-471 / A3(2) / M145): cyp158a2, Biflaviolin synthase CYP158A2 (Q9FCA6; experimental; PMID:15659395, PMID:16239228, PMID:22203090); cyp158a1, Biflaviolin synthase CYP158A1 (Q9KZF5; experimental; PMID:17614370, PMID:22203090)

Literature: PMID:16239228, PMID:15659395, PMID:17614370
